Top Canonical pathways regulated
Meta-analysis of estrogen response in MCF-7 distinguishes early target genes involved in signaling and cell proliferation from later target genes involved in cell cycle and DNA repair. Vidhya Jagannathan, et al. BMC Syst Biol. 2011;5:138-138. PMC3225231, F4

Top Canonical pathways regulated. (A) Early time point (B) Late time point. Green color denotes the percentage of genes in the pathway that are down regulated and red color denotes the percentage of genes that are up regulated.
